Class: enzyme

Ligands:
1. Approved drug: cyclosporin A (inhibitor, inhibition; pIC50 8.0; human; PMID 30558250, 31406003)
2. CRV431 (inhibitor, inhibition; pIC50 8.6; human; PMID 31406003)

Target: peptidylprolyl isomerase D
Family: Peptidyl-prolyl cis/trans isomerases
Genes: human PPID; mouse Ppid; rat Ppid